Cd3g (MGI:MGI:88333)
Organism: Mus musculus
Type: Gene Ontology causal activity model

Annotated activities:
- Cd3g has protein binding; input Zap70 [PMID 8196616]
Other statements:
- Cd3g (part of alpha-beta T cell receptor complex (part of T cell)) [PMID 9208839]